Text mining of the figure suggests these Homo sapiens genes: CASP3, CASP4, CASP5, CASP14, CASP9, CASP2, CASP6, CASP8, CASP12, CASP10, CASP1, TSPO, CASP7, STAR

Caption: Schematic representation of the putative role of TSPO in ischemia-reperfusion injury (IRI). Left: classic steroidogenesis pathway, by which StAr transports free cholesterol to TSPO to transfer it inside the mitochondria to be processed by metabolic enzymes (among which is CYP11A1) into pregnenolone and further steroid hormones. Right: oxidative stress during IRI modulates the expression and conformation of TSPO, favoring the monomeric form. This specific conformation allows TSPO to have a protective effect against lesional mechanisms like apoptosis and maintain mitochondrial integrity. It may affect the downstream steroidogenic metabolism as well. The role of cholesterol in this conformation is yet to be determined.
Paper: Expression and modulation of translocator protein and its partners by hypoxia reoxygenation or ischemia and reperfusion in porcine renal models. Frederic Favreau, et al. Am J Physiol Renal Physiol. 2009 Jul;297(1):F177-F190. PMC2711711, F10
Pathway figure: The putative role of TSPO in ischemia-reperfusion injury (IRI)
